# (-)-camphene/tricyclene/(4S)-limonene/myrcene synthase
KEGG ortholog K21925
Symbol: TPS3
EC: 4.2.3.117, 4.2.3.105, 4.2.3.16, 4.2.3.15

Reactions catalysed
* Geranyl diphosphate <=> Myrcene + Diphosphate (R02009)
* Geranyl diphosphate <=> (S)-Limonene + Diphosphate (R02013)
* Geranyl diphosphate <=> (-)-Camphene + Diphosphate (R09972)

Pathways
* Monoterpenoid biosynthesis (map00902)
* Metabolic pathways (map01100)
* Biosynthesis of secondary metabolites (map01110)

Functional classification
* Enzymes > 4. Lyases > 4.2  Carbon-oxygen lyases > 4.2.3  Acting on phosphates > 4.2.3.15  myrcene synthase
* Enzymes > 4. Lyases > 4.2  Carbon-oxygen lyases > 4.2.3  Acting on phosphates > 4.2.3.16  (4S)-limonene synthase
* Enzymes > 4. Lyases > 4.2  Carbon-oxygen lyases > 4.2.3  Acting on phosphates > 4.2.3.105  tricyclene synthase
* Enzymes > 4. Lyases > 4.2  Carbon-oxygen lyases > 4.2.3  Acting on phosphates > 4.2.3.117  (-)-camphene synthase

Cross-references
* GO: 0102703 0102701 0050552 0050551

References
* Falara V et al. The tomato terpene synthase gene family. Plant Physiol 157:770-89 (2011) doi:10.1104/pp.111.179648
